Organism: Haemophilus influenzae (strain ATCC 51907 / DSM 11121 / KW20 / Rd)

Sub-pathway: lipid IV(A) from (3R)-3-hydroxytetradecanoyl-[acyl-carrier-protein] and UDP-N-acetyl-alpha-D-glucosamine
Step 1 of 6: Acyl-[acyl-carrier-protein]--UDP-N-acetylglucosamine O-acyltransferase, gene lpxA (HI_1061), UniProt P43887, EC 2.3.1.129
  a (3R)-hydroxyacyl-[ACP] + UDP-N-acetyl-alpha-D-glucosamine = a UDP-3-O-[(3R)-3-hydroxyacyl]-N-acetyl-alpha-D-glucosamine + holo-[ACP] [RHEA:67812]
  Location: Cytoplasm
  Function: Involved in the biosynthesis of lipid A, a phosphorylated glycolipid that anchors the lipopolysaccharide to the outer membrane of the cell.
  Evidence for the pathway: by sequence model
Step 2 of 6: UDP-3-O-acyl-N-acetylglucosamine deacetylase, gene lpxC (HI_1144), UniProt P45070, EC 3.5.1.108
  a UDP-3-O-[(3R)-3-hydroxyacyl]-N-acetyl-alpha-D-glucosamine + H2O = a UDP-3-O-[(3R)-3-hydroxyacyl]-alpha-D-glucosamine + acetate [RHEA:67816]
  Cofactors: Zn(2+)
  Evidence for the pathway: by sequence model
Step 4 of 6: UDP-2,3-diacylglucosamine hydrolase, gene lpxH (HI_0735), UniProt P44046, EC 3.6.1.54
  UDP-2-N,3-O-bis[(3R)-3-hydroxytetradecanoyl]-alpha-D-glucosamine + H2O = 2-N,3-O-bis[(3R)-3-hydroxytetradecanoyl]-alpha-D-glucosaminyl 1-phosphate + UMP + 2 H(+) [RHEA:25213] PMID:23897835
  Cofactors: Mn(2+)
  Location: Cell inner membrane; Peripheral membrane protein; Cytoplasmic side. Cytoplasm
  Function: Hydrolyzes the pyrophosphate bond of UDP-2,3-diacylglucosamine to yield 2,3-diacylglucosamine 1-phosphate (lipid X) and UMP by catalyzing the attack of water at the alpha-P atom. Involved in the biosynthesis of lipid A, a phosphorylated glycolipid that anchors the lipopolysaccharide to the outer membrane of the cell.
  Evidence for the pathway: curator inference (PMID:23897835)
Step 6 of 6: Tetraacyldisaccharide 4'-kinase, gene lpxK (HI_0059), UniProt P44491, EC 2.7.1.130
  a lipid A disaccharide + ATP = a lipid IVA + ADP + H(+) [RHEA:67840]
  Evidence for the pathway: by sequence model

Pathway: lipid IV(A) biosynthesis (glycolipid biosynthesis) in Haemophilus influenzae (strain ATCC 51907 / DSM 11121 / KW20 / Rd).
